alpk2 (ZFIN:ZDB-GENE-030131-1868)
GO-CAM causal activity model. Organism: Danio rerio.

Annotated activities:
- alpk2 acts causally upstream of or within heart morphogenesis [PMID 29888752]
- alpk2 acts causally upstream of or within heart contraction [PMID 29888752]
- alpk2 acts causally upstream of or within cardiac muscle cell development [PMID 29888752]
- alpk2 acts causally upstream of or within epicardium morphogenesis [PMID 29888752]